Curated chemical-gene interactions, Comparative Toxicogenomics Database
Organism: Xenopus laevis

The compound binds to protein:
- AR, PGR.L (PMID 17021048)

Effects on cell and tissue processes:
- the compound affects positive regulation of oocyte maturation, in Oocytes (PMID 24362045)

Compound: Testosterone (MeSH D013739)
